tefa (ZFIN:ZDB-GENE-990415-264)
Organism: Danio rerio
Type: Gene Ontology causal activity model

Annotated activities:
- tefa acts causally upstream of or within cellular response to light stimulus [mutant phenotype: PMID 21390203]
- tefa acts causally upstream of or within positive regulation of DNA-templated transcription [mutant phenotype: PMID 20830285]